# ERCC6
Type: protein
Organism: Homo sapiens
Identifier: Q03468
Protein name: DNA excision repair protein ERCC-6

Curated causal relations that act on it:
DNA_damage (stimulus) up-regulates ERCC6 (indirect).
  Evidence (PMID 24086043): TC-NER is initiated by RNA polymerase stalled at a lesion with the help of TC-NER specific factors CSA, CSB, and XAB2.

ABL1 (Tyrosine-protein kinase ABL1) up-regulates the activity of ERCC6 by phosphorylation at Tyr932 (GANRVVIyDPDWNPS).
  Evidence (PMID 17626041; Homo sapiens; Regulation): N-terminal region of CSB interacts with the SH3 domain of c-Abl in vitro and in vivo. In addition, c-Abl kinase phosphorylates CSB at Tyr932. our results suggest that c-Abl interacts with and tyrosine phosphorylates CSB. This interaction may play an important role in the response to oxidative stress, resulting in activation of c-Abl, tyrosine phosphorylation of CSB and more efficient BER of oxidative DNA damage. Tyrosine-phosphorylated CSB may serve as a signal for repair proteins to localize to DNA damage and may help maintain active transcription in the nucleolus.

BRCA1 (Breast cancer type 1 susceptibility protein) destabilizes ERCC6 by polyubiquitination.
  Evidence (PMID 21756275; Homo sapiens, HEK-293 cell): BRCA1 polyubiquitinates CSB and this polyubiquitination and subsequent degradation of CSB occur following UV irradiation, even in the absence of Cockayne syndrome A (CSA) protein.

ERCC8 (DNA excision repair protein ERCC-8) destabilizes ERCC6 by ubiquitination.
  Evidence (PMID 16751180; Homo sapiens, HeLa cell): We have previously shown that CSA is a subunit of an E3 ubiquitin ligase complex. Here we demonstrate that CSB is a substrate of this ligase: Following UV irradiation, CSB is degraded at a late stage of the repair process in a proteasome- and CSA-dependent manner.